Text mining of the figure suggests these Homo sapiens genes: FGF2, BMP4, SMAD1, SMAD5, SMAD9, SMAD2, SMAD3, CTNNB1

Caption: Common alterations in fluorosis‐proliferation and differentiation. The role of fluoride in cell proliferation and differentiation is the focus of research into the pathogenesis of skeletal fluorosis. The BMP/Smad and Wnt signalling pathways play important roles in the viability and differentiation of osteoblasts. TGFβ receptor 1‐smad3 signalling participates in the mechanism of biphasic modulation of osteoclast mode, regulated by fluoride. In addition, the FGF signalling pathway, which activates Akt and Erk1/2pathways, is responsible for the balance between cell proliferation and differentiation
Paper: The pathogenesis of endemic fluorosis: Research progress in the last 5 years. Wei Wei, et al. J Cell Mol Med. 2019 Apr;23(4):2333-2342. PMC6433665, Figure 3
Pathway figure: Common alterations in fluorosis‐proliferation and differentiation
